GNGT1 (Homo sapiens): relations recorded in PANTHER
Pathway Commons derived these pairs by rule from the database's reactions. Any PMIDs belong to those reactions, and may not test the pair.

GNGT1 catalyses a step that precedes the step catalysed by INPP5A [PMID 1374290, 1376928, 1599430, 1705565, 1718960, 2011584 and 10 more]; INPPL1 [PMID 1374684, 1381348, 2466336, 2833705, 7543144, 7624799 and 125 more].